Drug: Fluocinolone acetonide, hydroquinone and tretinoin
KEGG drug D12499
Also called: Tri-luma (TN)

Properties:
Component: Fluocinolone acetonide, Hydroquinone, Tretinoin

Efficacy:
Melasma treatment, Ultraviolet screen

Classification:
USP drug classification > Dermatological Agents > Dermatological Agents, Other > Dermatological Agents, Combinations > Fluocinolone Acetonide/ Hydroquinone/ Tretinoin

Comment:
Product: D12499<US>

Cross-references:
PubChem: 497620912
